PYR complex
Organism: Mus musculus
Source: CORUM 5.0

Subunits:
- Actb
- Actl6a
- Chd4
- Hdac2
- Hmgb1
- Ikzf1
- Rbbp7
- Smarcb1
- Smarcc1
- Smarcc2
- Smarcd1
- Smarce1